GATA transcription factor 21/22
KEGG ortholog K28360
Symbol: GATA21_22, GNC, CGA1

Pathways
- Plant hormone signal transduction (map04075)

Genes in model organisms
- Arabidopsis thaliana (thale cress): CGA1, GNC
- Oryza sativa japonica (Japanese rice): 4328751, 4341355
